Caption: Schematic diagram of known methoxylated flavonoid aglycone biosynthesis. Circles indicate metabolite name, arrows indicate biosynthesis pathway, and words in italics indicate biosynthesis genes. Abbreviations: FNS: flavone synthesis; F3H: flavanone 3-hydroxylase; FLS: flavonol synthase; F3′H: flavonoid 3′-hydroxylase; DFR: dihydroflavonol 4-reductase; ANS: anthocyanin synthase; 3GT: flavonoid 3-O-glucosyltransferase; F7OMT: flavonoid 7-O-methyltransferase; F3′OMT: flavonoid 3′-O-methyltransferase; F4′OMT: flavonoid 4′-O-methyltransferase; A3′OMT: anthocyanin 3′-O-methyltransferase; N7OMT: naringenin 7-O-methyltransferase.
Paper: Diversification of Chemical Structures of Methoxylated Flavonoids and Genes Encoding Flavonoid-O-Methyltransferases. Yuting Liu, et al. Plants (Basel). 2022 Feb;11(4):564. PMC8876552, F1
Pathway figure: Diversification of Chemical Structures of Methoxylated Flavonoids and Genes Encoding Flavonoid-O-Methyltransferases
